Category: ecm production
Organism: Homo sapiens
Source: GO Intercell, mainclass

Members (363):
- ABI3BP, ABL1, ADAM10, ADAM15, ADAM8, ADAMTS1, ADAMTS10, ADAMTS12, ADAMTS13, ADAMTS14, ADAMTS15, ADAMTS16, ADAMTS17, ADAMTS18, ADAMTS19, ADAMTS2, ADAMTS20, ADAMTS3, ADAMTS4, ADAMTS5, ADAMTS6, ADAMTS7, ADAMTS8, ADAMTS9, ADAMTSL1, ADAMTSL2, ADAMTSL3, ADAMTSL4, ADAMTSL5, ADTRP, AEBP1, AGT, AMELX, ANGPTL7, ANTXR1, ANTXR2, ANXA2, APBB2, APLP1, APP, ATP7A, ATXN1L, AXIN2, B4GALT1, BCL3, BMP1, BMP2, BMP4, C6orf15, C6orf89
- CAPG, CARMIL2, CAV1, CAV2, CBX8, CCDC80, CCN1, CFLAR, CHADL, CIITA, CLASP1, CLASP2, CMA1, COL11A1, COL11A2, COL12A1, COL14A1, COL19A1, COL1A1, COL1A2, COL27A1, COL2A1, COL3A1, COL4A1, COL4A2, COL4A3, COL4A4, COL4A6, COL5A1, COL5A2, COL5A3, COL6A1, COL6A5, COL6A6, COL8A2, COLGALT1, COLGALT2, COMP, CREB3L1, CRISPLD2, CRTAP, CSGALNACT1, CST3, CTSB, CTSG, CTSK, CTSL, CTSS, CTSV, CYGB
- CYP1B1, CYP7A1, DAG1, DDR1, DDR2, DMP1, DNAJB6, DPP4, DPT, ECM2, EFEMP2, EGFL6, EGFLAM, ELANE, ELF3, ELN, EMILIN1, ERCC2, ERO1A, ERO1B, ERRFI1, EXOC8, EXT1, F2, F2R, FAP, FBLN1, FBLN5, FERMT1, FGFR4, FKBP10, FKRP, FKTN, FLOT1, FLRT2, FMOD, FOSL2, FOXC1, FOXC2, FOXF1, FOXF2, FSCN1, FSHR, FURIN, GAS2, GAS6, GFAP, GFOD2, GOT1, GPM6B
- GREM1, GSN, HAPLN2, HAS1, HAS2, HAS3, HIF1A, HMCN1, HPN, HPSE2, HSD17B12, IBSP, ID1, IER3IP1, IHH, IL6, IMPG1, IMPG2, INHBA, ITGA2, ITGA8, ITGB1, ITGB3, KAZALD1, KIF9, KLF15, KLK4, KLK5, KLK6, KLK7, LAMA1, LAMA2, LAMB1, LAMB2, LAMC1, LARGE1, LARP6, LCP1, LOX, LOXL1, LOXL2, LOXL3, LOXL4, LRP1, LUM, MANSC4, MATN1, MATN2, MATN3, MATN4
- MELTF, MFAP4, MIA, MMP1, MMP10, MMP11, MMP12, MMP13, MMP14, MMP15, MMP16, MMP17, MMP19, MMP2, MMP20, MMP21, MMP23B, MMP24, MMP25, MMP26, MMP27, MMP28, MMP3, MMP7, MMP8, MMP9, MPV17, MPZL3, MRC2, MYB, MYF5, MYH11, MYO1E, NAGLU, NDNF, NF1, NFKB2, NID1, NID2, NOTCH1, NOX1, NOXO1, NPHP3, NPHS1, NPNT, NPPC, NR2E1, NTN4, OLFML2A, OLFML2B
- OPTC, P2RX7, P3H1, P3H2, P3H3, P3H4, P4HA1, P4HA3, PAPLN, PBXIP1, PCOLCE, PDGFRA, PDPN, PEPD, PHLDB1, PHLDB2, PLG, PLOD1, PLOD2, PLOD3, POMGNT1, POMT1, POMT2, POSTN, PPARD, PPARG, PRDM5, PRDX4, PRICKLE1, PRSS1, PRSS2, PRTN3, PTX3, PXDN, PXDNL, QSOX1, RAMP2, RAP1A, RB1, RCN3, RECK, RETREG1, RETREG2, RETREG3, RGCC, RIC1, RIC8A, RUNX1, RXFP1, SCX
- SELENON, SERAC1, SERPINB5, SERPINB7, SERPINF2, SERPINH1, SFRP2, SH3PXD2B, SLC2A10, SLC39A8, SMAD3, SMAD4, SMOC1, SMOC2, SMPD3, SOX9, SPINK5, SPINT1, SPINT2, SPOCK2, ST7, STAT3, SUCO, SULF1, SULF2, TCF15, TGFB1, TGFB2, TGFB3, TGFBI, TGFBR1, TGFBR3, THSD4, TIE1, TIMP3, TLL1, TLL2, TMEM131, TMEM38B, TMPRSS6, TNF, TNFRSF11B, TNFRSF1A, TNFRSF1B, TNR, TNS2, TNXB, TPSAB1, TRAM2, TRAPPC8
- UCN, VIM, VIPAS39, VIT, VPS33B, VSIR, VTN, VWA1, WASHC1, WNT3A, WNT4, WT1, ZNF469